Text mining of the figure suggests these Homo sapiens genes: APP, SUCLA2, ACE2, CXCL8, PRKAA1, PRKAA2, PRKAB1, PRKAB2, PRKAG1, PRKAG2, PRKAG3, PADI4, TNF, IL1A, IL1B, IL6, SPINK5, SELE, SELL, SELP

Caption: The potential mechanisms underlying CR Ab-induced thrombosis. (1) CR Abs binding to RBD and ACE2 as well as Fc receptors on the surface of neutrophils induce signaling pathways. (2) Signaling pathways that regulate IL-8 secretion and NET formation are activated: SFK-AMPK signaling mediates IL-8 secretion, while SFK-PI3K-PAD4 signaling mediates NET formation. The actions of both IL-8 and NETs could be suppressed by dasatinib, which is an SFK inhibitor. (3) Secreted IL-8 and NETs subsequently cause (4) the secretion of TNFα, IL-6, and IL-1β from PBMCs, (5) enhanced expression of surface P-selectin on platelets, and (6) increased endothelial permeability. These processes collectively contribute to the eventual formation of thrombi. CR Ab, ACE2-cross-reactive RBD antibodies; ACE2, angiotensin converting enzyme-2; RBD, SARS-CoV-2 receptor binding domain; IL-8, interleukin-8; NETs, neutrophil extracellular traps; SFK, Src family kinases; AMPK, AMP-activated protein kinase; PI3K, phosphoinositide 3-kinase; PAD4, protein arginine deiminase 4; TNFα, tumor necrosis factor alpha; IL-6, interleukin-6; IL-1β, interleukin-1β; PBMC, peripheral blood mononuclear cells. Created with BioRender.com
Paper: Enhancement of NETosis by ACE2-cross-reactive anti-SARS-CoV-2 RBD antibodies in patients with COVID-19. Kun-Han Hsieh, et al. J Biomed Sci. 2024;31(NA). PMC11027296, F8
Pathway figure: Potential mechanisms underlying CR Ab-induced thrombosis
